The canonical NFKB signaling pathway
Signaling pathways regulating neuron-glia interaction and their implications in Alzheimer’s disease. Hong Lian, et al. J Neurochem. ;136(3):475-491. PMC4720533, F2

Schematic representation of the canonical NFκB signaling pathway. IKK: IκB kinase; GLT-1: glutamate type I transporter.

Automatic matches of the figure's words to Homo sapiens gene names (unchecked): TNF, ASS1, NFKBIA, CHUK, IKBKB, IKBKG, IKBKE, TBK1, NFKB1, RELA, RELB, REL, NFKB2, SLC1A2
